# SEMA3 signalling
Organism: Homo sapiens
Source: CellChatDB v2

Ligand -> receptor pairs (+ joins subunits):
1. SEMA3A -> NRP1+PLXNA1 (secreted signaling; PMID 27533782)
2. SEMA3A -> NRP1+PLXNA2 (secreted signaling; PMID 27533782)
3. SEMA3A -> NRP1+PLXNA3 (secreted signaling; PMID 27533782)
4. SEMA3A -> NRP1+PLXNA4 (secreted signaling; PMID 27533782)
5. SEMA3B -> NRP1+PLXNA1 (secreted signaling; PMID 27533782)
6. SEMA3B -> NRP1+PLXNA2 (secreted signaling; PMID 27533782)
7. SEMA3B -> NRP1+PLXNA3 (secreted signaling; PMID 27533782)
8. SEMA3B -> NRP1+PLXNA4 (secreted signaling; PMID 27533782)
9. SEMA3C -> NRP1+PLXNA1 (secreted signaling; PMID 27533782)
10. SEMA3C -> NRP1+PLXNA2 (secreted signaling; PMID 27533782)
11. SEMA3C -> NRP1+PLXNA3 (secreted signaling; PMID 27533782)
12. SEMA3C -> NRP1+PLXNA4 (secreted signaling; PMID 27533782)
13. SEMA3D -> NRP1+PLXNA1 (secreted signaling; PMID 27533782)
14. SEMA3D -> NRP1+PLXNA2 (secreted signaling; PMID 27533782)
15. SEMA3D -> NRP1+PLXNA3 (secreted signaling; PMID 27533782)
16. SEMA3D -> NRP1+PLXNA4 (secreted signaling; PMID 27533782)
17. SEMA3B -> NRP2+PLXNA1 (secreted signaling; PMID 27533782)
18. SEMA3B -> NRP2+PLXNA2 (secreted signaling; PMID 27533782)
19. SEMA3B -> NRP2+PLXNA3 (secreted signaling; PMID 27533782)
20. SEMA3B -> NRP2+PLXNA4 (secreted signaling; PMID 27533782)
21. SEMA3C -> NRP2+PLXNA1 (secreted signaling; PMID 27533782)
22. SEMA3C -> NRP2+PLXNA2 (secreted signaling; PMID 27533782)
23. SEMA3C -> NRP2+PLXNA3 (secreted signaling; PMID 27533782)
24. SEMA3C -> NRP2+PLXNA4 (secreted signaling; PMID 27533782)
25. SEMA3D -> NRP2+PLXNA1 (secreted signaling; PMID 27533782)
26. SEMA3D -> NRP2+PLXNA2 (secreted signaling; PMID 27533782)
27. SEMA3D -> NRP2+PLXNA3 (secreted signaling; PMID 27533782)
28. SEMA3D -> NRP2+PLXNA4 (secreted signaling; PMID 27533782)
29. SEMA3F -> NRP2+PLXNA1 (secreted signaling; PMID 27533782)
30. SEMA3F -> NRP2+PLXNA2 (secreted signaling; PMID 27533782)
31. SEMA3F -> NRP2+PLXNA3 (secreted signaling; PMID 27533782)
32. SEMA3F -> NRP2+PLXNA4 (secreted signaling; PMID 27533782)
33. SEMA3G -> NRP2+PLXNA1 (secreted signaling; PMID 27533782)
34. SEMA3G -> NRP2+PLXNA2 (secreted signaling; PMID 27533782)
35. SEMA3G -> NRP2+PLXNA3 (secreted signaling; PMID 27533782)
36. SEMA3G -> NRP2+PLXNA4 (secreted signaling; PMID 27533782)
37. SEMA3C -> NRP1+NRP2+PLXND1 (secreted signaling; PMID 27533782)
38. SEMA3C -> PLXND1 (secreted signaling; PMID 27533782)
39. SEMA3E -> PLXND1 (secreted signaling; PMID 22325954)

Ligand-side genes: SEMA3A (Semaphorin-3A); SEMA3B (Semaphorin-3B); SEMA3C (Semaphorin-3C); SEMA3D (Semaphorin-3D); SEMA3E (Semaphorin-3E); SEMA3F (Semaphorin-3F); SEMA3G (Semaphorin-3G)
Receptor genes: NRP1 (Neuropilin-1); NRP2 (Neuropilin-2); PLXNA1 (Plexin-A1); PLXNA2 (Plexin-A2); PLXNA3 (Plexin-A3); PLXNA4 (Plexin-A4); PLXND1 (Plexin-D1)